Reaction: NADH (MNXM10) + (S)-(-)-citronellal (MNXM6560) = (4S)-perillyl alcohol (MNXM731537) + NAD(+) (MNXM8)
Not balanced or not checked.
Compounds:
- NADH (MNXM10; chebi:57945), C21H27N7O14P2, charge -2, SMILES NC(=O)C1=CN([C@@H]2O[C@H](COP(=O)([O-])OP(=O)([O-])OC[C@H]3O[C@@H](N4C=NC5=C4N=CN=C5N)[C@H](O)[C@@H]3O)[C@@H](O)[C@H]2O)C=CC1
- (S)-(-)-citronellal (MNXM6560; chebi:368), C10H18O, charge 0, SMILES CC(C)=CCC[C@H](C)CC=O
- (4S)-perillyl alcohol (MNXM731537; chebi:10782), C10H16O, charge 0, SMILES C=C(C)[C@@H]1CC=C(CO)CC1
- NAD(+) (MNXM8; chebi:57540), C21H26N7O14P2, charge -1, SMILES NC(=O)C1=CC=C[N+]([C@@H]2O[C@H](COP(=O)([O-])OP(=O)([O-])OC[C@H]3O[C@@H](N4C=NC5=C4N=CN=C5N)[C@H](O)[C@@H]3O)[C@@H](O)[C@H]2O)=C1

The same reaction in each source database:
- ModelSEED: NAD + 3 H+ + Perillyl alcohol = NADH + (S)-(-)-Citronellal

Names: alcohol dehydrogenase [NAD(P)+]; ALCOHOL-DEHYDROGENASE-NADP+-RXN.c.metaexp.CPD-261_CPD-7986_NAD_NADH; alcohol dehydrogenase [NAD(P)]; alcohol:NAD(P)+ oxidoreductase; aldehyde reductase (NADPH/NADH); retinal reductase; alcohol dehydrogenase [NAD(P)(+)]
EC numbers: 1.1.1.71 (alcohol dehydrogenase [NAD(P)(+)])
Source identifiers: ModelSEED rxn36037
MetaNetX MNXR181372
